Text mining of the figure suggests these Homo sapiens genes: LBP, IRAK4, TRAF6, UBE2D2

Caption: The survey of H. medicinalis databases and our experiments pointed out that leech possesses (i) the main components of the canonical TLR4/LPS pathway and (ii) the molecules recruited by endosomal TLRs. “?” indicates that stimulation of Hm-TLR1 may activate an IRF or a NF-κB signaling.
Paper: Hm-MyD88 and Hm-SARM: Two key regulators of the neuroimmune system and neural repair in the medicinal leech. F. Rodet, et al. Sci Rep. 2015;5:9624. PMC4399414, Figure 11
Pathway figure: Hm-MyD88 and Hm-SARM: Two key regulators of the neuroimmune system and neural repair in the medicinal leech
